Reaction: L-cysteine:2-oxoglutarate aminotransferase
KEGG reaction R00895

Equation
L-Cysteine + 2-Oxoglutarate <=> Mercaptopyruvate + L-Glutamate

Compounds
- L-Glutamate (C00025, C5H9NO4)
- 2-Oxoglutarate (C00026, C5H6O5)
- L-Cysteine (C00097, C3H7NO2S)
- Mercaptopyruvate (C00957, C3H4O3S)

Substrate-product pairs
- L-Glutamate / 2-Oxoglutarate (RC00006)
- L-Cysteine / Mercaptopyruvate (RC00006)

Pathways
- Cysteine and methionine metabolism (map00270)
- Metabolic pathways (map01100)

Enzymes
- aspartate transaminase (EC 2.6.1.1)
- cysteine transaminase (EC 2.6.1.3)

Orthologs
- cysteine transaminase (CISD1, K23885): human CISD1

Cross-references
- RHEA: 17444
